Organism: Homo sapiens

Ligands in cell-cell communication lists:
1. SERPINF1 (Pigment epithelium-derived factor): listed by ConnectomeDB2025, ICELLNET v2, LIANA consensus, NicheNet v2, connectomeDB2020; secreted ligand; PMID 25535841

Receptor: PLXDC2
Protein name: Plexin domain-containing protein 2